Pathway figure: Unraveling the Potential of miRNAs from CSCs as an Emerging Clinical Tool for Breast Cancer Diagnosis and Prognosis
Paper: Unraveling the Potential of miRNAs from CSCs as an Emerging Clinical Tool for Breast Cancer Diagnosis and Prognosis. Raquel Nogueras Pérez, et al. Int J Mol Sci. 2023 Nov;24(21). PMC10647353, F6
Candidate Homo sapiens genes, from OCR of the figure and alias matching: SMAD2, SMAD3, SMAD4, ATM

Caption: TGF-β signaling pathway and miRNAs that are involved
